Curated chemical-gene interactions, Comparative Toxicogenomics Database (part 1 of 3)
Organism: Mus musculus

The compound results in increased expression of mRNA:
- Cd36, Fabp4 (PMID 35421560)

Interactions in context:
- [monoethyl phthalate co-treated with mono-(2-ethylhexyl)phthalate co-treated with monobutyl phthalate co-treated with monoisononylphthalate co-treated with mono-isobutyl phthalate co-treated with the compound] affects the expression of ACVR1C mRNA (PMID 39752319)
- [monoethyl phthalate co-treated with mono-(2-ethylhexyl)phthalate co-treated with mono-isobutyl phthalate co-treated with monoisononylphthalate co-treated with the compound] affects the expression of AHR mRNA (PMID 31884101)
- [monoethyl phthalate co-treated with mono-(2-ethylhexyl)phthalate co-treated with mono-isobutyl phthalate co-treated with monoisononylphthalate co-treated with the compound] affects the expression of AHRR mRNA (PMID 31884101)
- [monoethyl phthalate co-treated with mono-(2-ethylhexyl)phthalate co-treated with mono-isobutyl phthalate co-treated with monoisononylphthalate co-treated with the compound] results in increased expression of AIFM1 mRNA (PMID 31884101)
- [monoethyl phthalate co-treated with mono-(2-ethylhexyl)phthalate co-treated with monobutyl phthalate co-treated with monoisononylphthalate co-treated with mono-isobutyl phthalate co-treated with the compound] affects the expression of ALDH1B1 mRNA (PMID 39752319)
- [monoethyl phthalate co-treated with mono-(2-ethylhexyl)phthalate co-treated with monobutyl phthalate co-treated with monoisononylphthalate co-treated with mono-isobutyl phthalate co-treated with the compound] affects the expression of ANGPTL4 mRNA (PMID 39752319)
- [monoethyl phthalate co-treated with mono-(2-ethylhexyl)phthalate co-treated with monobutyl phthalate co-treated with monoisononylphthalate co-treated with mono-isobutyl phthalate co-treated with the compound] affects the expression of ANLN mRNA (PMID 39752319)
- [monoethyl phthalate co-treated with mono-(2-ethylhexyl)phthalate co-treated with monobutyl phthalate co-treated with monoisononylphthalate co-treated with mono-isobutyl phthalate co-treated with the compound] affects the expression of ANXA3 mRNA (PMID 39752319)
- [monoethyl phthalate co-treated with mono-(2-ethylhexyl)phthalate co-treated with mono-isobutyl phthalate co-treated with monoisononylphthalate co-treated with the compound] results in decreased expression of AR mRNA (PMID 31884101)
- [monoethyl phthalate co-treated with mono-(2-ethylhexyl)phthalate co-treated with monobutyl phthalate co-treated with monoisononylphthalate co-treated with mono-isobutyl phthalate co-treated with the compound] affects the expression of ARHGAP11A mRNA (PMID 39752319)
- [monoethyl phthalate co-treated with mono-(2-ethylhexyl)phthalate co-treated with mono-isobutyl phthalate co-treated with monoisononylphthalate co-treated with the compound] affects the expression of ARNT mRNA (PMID 31884101)
- [monoethyl phthalate co-treated with mono-(2-ethylhexyl)phthalate co-treated with monobutyl phthalate co-treated with monoisononylphthalate co-treated with mono-isobutyl phthalate co-treated with the compound] affects the expression of ASF1B mRNA (PMID 39752319)
- [monoethyl phthalate co-treated with mono-(2-ethylhexyl)phthalate co-treated with monobutyl phthalate co-treated with monoisononylphthalate co-treated with mono-isobutyl phthalate co-treated with the compound] affects the expression of ASPM mRNA (PMID 39752319)
- [monoethyl phthalate co-treated with mono-(2-ethylhexyl)phthalate co-treated with monobutyl phthalate co-treated with monoisononylphthalate co-treated with mono-isobutyl phthalate co-treated with the compound] affects the expression of ATF3 mRNA (PMID 39752319)
- [monoethyl phthalate co-treated with mono-(2-ethylhexyl)phthalate co-treated with monobutyl phthalate co-treated with monoisononylphthalate co-treated with mono-isobutyl phthalate co-treated with the compound] affects the expression of AURKA mRNA (PMID 39752319)
- [monoethyl phthalate co-treated with mono-(2-ethylhexyl)phthalate co-treated with monobutyl phthalate co-treated with monoisononylphthalate co-treated with mono-isobutyl phthalate co-treated with the compound] affects the expression of BASP1 mRNA (PMID 39752319)
- [monoethyl phthalate co-treated with mono-(2-ethylhexyl)phthalate co-treated with mono-isobutyl phthalate co-treated with monoisononylphthalate co-treated with the compound] results in increased expression of BAX mRNA (PMID 31884101)
- [monoethyl phthalate co-treated with mono-(2-ethylhexyl)phthalate co-treated with mono-isobutyl phthalate co-treated with monoisononylphthalate co-treated with the compound] affects the expression of BCL2 mRNA (PMID 31884101)
- [monoethyl phthalate co-treated with mono-(2-ethylhexyl)phthalate co-treated with monobutyl phthalate co-treated with monoisononylphthalate co-treated with mono-isobutyl phthalate co-treated with the compound] results in increased expression of BCL2L10 mRNA (PMID 33511402)
- [monoethyl phthalate co-treated with mono-(2-ethylhexyl)phthalate co-treated with mono-isobutyl phthalate co-treated with monoisononylphthalate co-treated with the compound] results in decreased expression of BCL2L10 mRNA (PMID 31884101)
- [monoethyl phthalate co-treated with mono-(2-ethylhexyl)phthalate co-treated with monobutyl phthalate co-treated with monoisononylphthalate co-treated with mono-isobutyl phthalate co-treated with the compound] affects the expression of BEAN1 mRNA (PMID 39752319)
- [monoethyl phthalate co-treated with mono-(2-ethylhexyl)phthalate co-treated with monobutyl phthalate co-treated with monoisononylphthalate co-treated with mono-isobutyl phthalate co-treated with the compound] affects the expression of BEX4 mRNA (PMID 39752319)
- [monoethyl phthalate co-treated with mono-(2-ethylhexyl)phthalate co-treated with monobutyl phthalate co-treated with monoisononylphthalate co-treated with mono-isobutyl phthalate co-treated with the compound] affects the expression of BICC1 mRNA (PMID 39752319)
- [monoethyl phthalate co-treated with mono-(2-ethylhexyl)phthalate co-treated with mono-isobutyl phthalate co-treated with monoisononylphthalate co-treated with the compound] results in increased expression of BID mRNA (PMID 31884101)
- [monoethyl phthalate co-treated with mono-(2-ethylhexyl)phthalate co-treated with monobutyl phthalate co-treated with monoisononylphthalate co-treated with mono-isobutyl phthalate co-treated with the compound] affects the expression of BLM mRNA (PMID 39752319)
- [monoethyl phthalate co-treated with mono-(2-ethylhexyl)phthalate co-treated with mono-isobutyl phthalate co-treated with monoisononylphthalate co-treated with the compound] results in decreased expression of BOK mRNA (PMID 31884101)
- [monoethyl phthalate co-treated with mono-(2-ethylhexyl)phthalate co-treated with monobutyl phthalate co-treated with monoisononylphthalate co-treated with mono-isobutyl phthalate co-treated with the compound] affects the expression of BUB3 mRNA (PMID 39752319)
- [monoethyl phthalate co-treated with mono-(2-ethylhexyl)phthalate co-treated with monobutyl phthalate co-treated with monoisononylphthalate co-treated with mono-isobutyl phthalate co-treated with the compound] affects the expression of CALR mRNA (PMID 39752319)
- [monoethyl phthalate co-treated with mono-(2-ethylhexyl)phthalate co-treated with mono-isobutyl phthalate co-treated with monoisononylphthalate co-treated with the compound] results in decreased expression of CASP3 mRNA (PMID 31884101)
- [monoethyl phthalate co-treated with mono-(2-ethylhexyl)phthalate co-treated with mono-isobutyl phthalate co-treated with monoisononylphthalate co-treated with the compound] results in decreased expression of CASP8 mRNA (PMID 31884101)
- [monoethyl phthalate co-treated with mono-(2-ethylhexyl)phthalate co-treated with mono-isobutyl phthalate co-treated with monoisononylphthalate co-treated with the compound] results in increased expression of CAT mRNA (PMID 31884101)
- [monoethyl phthalate co-treated with mono-(2-ethylhexyl)phthalate co-treated with monobutyl phthalate co-treated with monoisononylphthalate co-treated with mono-isobutyl phthalate co-treated with the compound] affects the expression of CCBE1 mRNA (PMID 39752319)
- [monoethyl phthalate co-treated with mono-(2-ethylhexyl)phthalate co-treated with monobutyl phthalate co-treated with monoisononylphthalate co-treated with mono-isobutyl phthalate co-treated with the compound] affects the expression of CCK mRNA (PMID 39752319)
- [monoethyl phthalate co-treated with mono-(2-ethylhexyl)phthalate co-treated with monobutyl phthalate co-treated with monoisononylphthalate co-treated with mono-isobutyl phthalate co-treated with the compound] affects the expression of CCL5 mRNA (PMID 39752319)
- [monoethyl phthalate co-treated with mono-(2-ethylhexyl)phthalate co-treated with mono-isobutyl phthalate co-treated with monoisononylphthalate co-treated with the compound] results in decreased expression of CCNA2 mRNA (PMID 31884101)
- [monoethyl phthalate co-treated with mono-(2-ethylhexyl)phthalate co-treated with monobutyl phthalate co-treated with monoisononylphthalate co-treated with mono-isobutyl phthalate co-treated with the compound] affects the expression of CCNB1 mRNA (PMID 39752319)
- [monoethyl phthalate co-treated with mono-(2-ethylhexyl)phthalate co-treated with mono-isobutyl phthalate co-treated with monoisononylphthalate co-treated with the compound] results in decreased expression of CCNB1 mRNA (PMID 31884101)
- [monoethyl phthalate co-treated with mono-(2-ethylhexyl)phthalate co-treated with mono-isobutyl phthalate co-treated with monoisononylphthalate co-treated with the compound] results in decreased expression of CCNB2 mRNA (PMID 31884101)
- [monoethyl phthalate co-treated with mono-(2-ethylhexyl)phthalate co-treated with mono-isobutyl phthalate co-treated with monoisononylphthalate co-treated with the compound] results in decreased expression of CCND3 mRNA (PMID 31884101)
- [monoethyl phthalate co-treated with mono-(2-ethylhexyl)phthalate co-treated with mono-isobutyl phthalate co-treated with monoisononylphthalate co-treated with the compound] results in decreased expression of CCNE1 mRNA (PMID 31884101)
- [monoethyl phthalate co-treated with mono-(2-ethylhexyl)phthalate co-treated with monobutyl phthalate co-treated with monoisononylphthalate co-treated with mono-isobutyl phthalate co-treated with the compound] affects the expression of CCNF mRNA (PMID 39752319)
- [monoethyl phthalate co-treated with mono-(2-ethylhexyl)phthalate co-treated with monobutyl phthalate co-treated with monoisononylphthalate co-treated with mono-isobutyl phthalate co-treated with the compound] affects the expression of CD24A mRNA (PMID 39752319)
- GW 6471 inhibits the reaction [the compound results in increased expression of CD36 mRNA] (PMID 35421560)
- [monoethyl phthalate co-treated with mono-(2-ethylhexyl)phthalate co-treated with monobutyl phthalate co-treated with monoisononylphthalate co-treated with mono-isobutyl phthalate co-treated with the compound] affects the expression of CD47 mRNA (PMID 39752319)
- [monoethyl phthalate co-treated with mono-(2-ethylhexyl)phthalate co-treated with monobutyl phthalate co-treated with monoisononylphthalate co-treated with mono-isobutyl phthalate co-treated with the compound] affects the expression of CDCA8 mRNA (PMID 39752319)
- [monoethyl phthalate co-treated with mono-(2-ethylhexyl)phthalate co-treated with monobutyl phthalate co-treated with monoisononylphthalate co-treated with mono-isobutyl phthalate co-treated with the compound] affects the expression of CDK1 mRNA (PMID 39752319)
- [monoethyl phthalate co-treated with mono-(2-ethylhexyl)phthalate co-treated with mono-isobutyl phthalate co-treated with monoisononylphthalate co-treated with the compound] results in decreased expression of CDK2 mRNA (PMID 31884101)
- [monoethyl phthalate co-treated with mono-(2-ethylhexyl)phthalate co-treated with mono-isobutyl phthalate co-treated with monoisononylphthalate co-treated with the compound] results in decreased expression of CDK4 mRNA (PMID 31884101)
- [monoethyl phthalate co-treated with mono-(2-ethylhexyl)phthalate co-treated with mono-isobutyl phthalate co-treated with monoisononylphthalate co-treated with the compound] results in increased expression of CDKN1A mRNA (PMID 31884101)
- [monoethyl phthalate co-treated with mono-(2-ethylhexyl)phthalate co-treated with mono-isobutyl phthalate co-treated with monoisononylphthalate co-treated with the compound] results in decreased expression of CDKN1B mRNA (PMID 31884101)
- [monoethyl phthalate co-treated with mono-(2-ethylhexyl)phthalate co-treated with mono-isobutyl phthalate co-treated with monoisononylphthalate co-treated with the compound] results in decreased expression of CDKN1C mRNA (PMID 31884101)
- [monoethyl phthalate co-treated with mono-(2-ethylhexyl)phthalate co-treated with mono-isobutyl phthalate co-treated with monoisononylphthalate co-treated with the compound] results in increased expression of CDKN2A mRNA (PMID 31884101)
- [monoethyl phthalate co-treated with mono-(2-ethylhexyl)phthalate co-treated with monobutyl phthalate co-treated with monoisononylphthalate co-treated with mono-isobutyl phthalate co-treated with the compound] results in increased expression of CDKN2B mRNA (PMID 33511402)
- [monoethyl phthalate co-treated with mono-(2-ethylhexyl)phthalate co-treated with mono-isobutyl phthalate co-treated with monoisononylphthalate co-treated with the compound] results in increased expression of CDKN2B mRNA (PMID 31884101)
- [monoethyl phthalate co-treated with mono-(2-ethylhexyl)phthalate co-treated with mono-isobutyl phthalate co-treated with monoisononylphthalate co-treated with the compound] results in decreased expression of CDKN2C mRNA (PMID 31884101)
- [monoethyl phthalate co-treated with mono-(2-ethylhexyl)phthalate co-treated with mono-isobutyl phthalate co-treated with monoisononylphthalate co-treated with the compound] affects the expression of CDKN2D mRNA (PMID 31884101)
- [monoethyl phthalate co-treated with mono-(2-ethylhexyl)phthalate co-treated with monobutyl phthalate co-treated with monoisononylphthalate co-treated with mono-isobutyl phthalate co-treated with the compound] affects the expression of CENPA mRNA (PMID 39752319)
- [monoethyl phthalate co-treated with mono-(2-ethylhexyl)phthalate co-treated with monobutyl phthalate co-treated with monoisononylphthalate co-treated with mono-isobutyl phthalate co-treated with the compound] affects the expression of CENPE mRNA (PMID 39752319)
- [monoethyl phthalate co-treated with mono-(2-ethylhexyl)phthalate co-treated with monobutyl phthalate co-treated with monoisononylphthalate co-treated with mono-isobutyl phthalate co-treated with the compound] affects the expression of CENPN mRNA (PMID 39752319)
- [monoethyl phthalate co-treated with mono-(2-ethylhexyl)phthalate co-treated with monobutyl phthalate co-treated with monoisononylphthalate co-treated with mono-isobutyl phthalate co-treated with the compound] affects the expression of CENPS mRNA (PMID 39752319)
- [monoethyl phthalate co-treated with mono-(2-ethylhexyl)phthalate co-treated with monobutyl phthalate co-treated with monoisononylphthalate co-treated with mono-isobutyl phthalate co-treated with the compound] affects the expression of CERS5 mRNA (PMID 39752319)
- [monoethyl phthalate co-treated with mono-(2-ethylhexyl)phthalate co-treated with monobutyl phthalate co-treated with monoisononylphthalate co-treated with mono-isobutyl phthalate co-treated with the compound] affects the expression of CFAP144 mRNA (PMID 39752319)
- [monoethyl phthalate co-treated with mono-(2-ethylhexyl)phthalate co-treated with monobutyl phthalate co-treated with monoisononylphthalate co-treated with mono-isobutyl phthalate co-treated with the compound] affects the expression of CHAF1A mRNA (PMID 39752319)
- [monoethyl phthalate co-treated with mono-(2-ethylhexyl)phthalate co-treated with monobutyl phthalate co-treated with monoisononylphthalate co-treated with mono-isobutyl phthalate co-treated with the compound] affects the expression of CHP2 mRNA (PMID 39752319)
- [monoethyl phthalate co-treated with mono-(2-ethylhexyl)phthalate co-treated with monobutyl phthalate co-treated with monoisononylphthalate co-treated with mono-isobutyl phthalate co-treated with the compound] affects the expression of CHST15 mRNA (PMID 39752319)
- [monoethyl phthalate co-treated with mono-(2-ethylhexyl)phthalate co-treated with monobutyl phthalate co-treated with monoisononylphthalate co-treated with mono-isobutyl phthalate co-treated with the compound] affects the expression of CHTF18 mRNA (PMID 39752319)
- [monoethyl phthalate co-treated with mono-(2-ethylhexyl)phthalate co-treated with monobutyl phthalate co-treated with monoisononylphthalate co-treated with mono-isobutyl phthalate co-treated with the compound] affects the expression of CKS1B mRNA (PMID 39752319)
- [monoethyl phthalate co-treated with mono-(2-ethylhexyl)phthalate co-treated with monobutyl phthalate co-treated with monoisononylphthalate co-treated with mono-isobutyl phthalate co-treated with the compound] affects the expression of CKS2 mRNA (PMID 39752319)
- [monoethyl phthalate co-treated with mono-(2-ethylhexyl)phthalate co-treated with monobutyl phthalate co-treated with monoisononylphthalate co-treated with mono-isobutyl phthalate co-treated with the compound] affects the expression of CPQ mRNA (PMID 39752319)
- [monoethyl phthalate co-treated with mono-(2-ethylhexyl)phthalate co-treated with monobutyl phthalate co-treated with monoisononylphthalate co-treated with mono-isobutyl phthalate co-treated with the compound] affects the expression of CPXM2 mRNA (PMID 39752319)
- [monoethyl phthalate co-treated with mono-(2-ethylhexyl)phthalate co-treated with monobutyl phthalate co-treated with monoisononylphthalate co-treated with mono-isobutyl phthalate co-treated with the compound] affects the expression of CREB3L3 mRNA (PMID 39752319)
- [monoethyl phthalate co-treated with mono-(2-ethylhexyl)phthalate co-treated with monobutyl phthalate co-treated with monoisononylphthalate co-treated with mono-isobutyl phthalate co-treated with the compound] affects the expression of CRIM1 mRNA (PMID 39752319)
- [monoethyl phthalate co-treated with mono-(2-ethylhexyl)phthalate co-treated with monobutyl phthalate co-treated with monoisononylphthalate co-treated with mono-isobutyl phthalate co-treated with the compound] affects the expression of CRYBA4 mRNA (PMID 39752319)
- [monoethyl phthalate co-treated with mono-(2-ethylhexyl)phthalate co-treated with monobutyl phthalate co-treated with monoisononylphthalate co-treated with mono-isobutyl phthalate co-treated with the compound] affects the expression of CTSC mRNA (PMID 39752319)
- [monoethyl phthalate co-treated with mono-(2-ethylhexyl)phthalate co-treated with monobutyl phthalate co-treated with monoisononylphthalate co-treated with mono-isobutyl phthalate co-treated with the compound] affects the expression of CTSF mRNA (PMID 39752319)
- [monoethyl phthalate co-treated with mono-(2-ethylhexyl)phthalate co-treated with monobutyl phthalate co-treated with monoisononylphthalate co-treated with mono-isobutyl phthalate co-treated with the compound] affects the expression of CXCL12 mRNA (PMID 39752319)
- [monoethyl phthalate co-treated with mono-(2-ethylhexyl)phthalate co-treated with monobutyl phthalate co-treated with monoisononylphthalate co-treated with mono-isobutyl phthalate co-treated with the compound] affects the expression of CYFIP2 mRNA (PMID 39752319)
- [monoethyl phthalate co-treated with mono-(2-ethylhexyl)phthalate co-treated with mono-isobutyl phthalate co-treated with monoisononylphthalate co-treated with the compound] results in decreased expression of CYP11A1 mRNA (PMID 31884101)
- [monobutyl phthalate co-treated with the compound co-treated with mono-(2-ethylhexyl)phthalate co-treated with monoisononylphthalate] results in decreased expression of CYP17A1 mRNA (PMID 31015488)
- [monoethyl phthalate co-treated with mono-(2-ethylhexyl)phthalate co-treated with mono-isobutyl phthalate co-treated with monoisononylphthalate co-treated with the compound] results in decreased expression of CYP17A1 mRNA (PMID 31884101)
- [monobutyl phthalate co-treated with the compound co-treated with mono-(2-ethylhexyl)phthalate co-treated with monoisononylphthalate] results in increased expression of CYP19A1 mRNA (PMID 31015488)
- [monoethyl phthalate co-treated with mono-(2-ethylhexyl)phthalate co-treated with mono-isobutyl phthalate co-treated with monoisononylphthalate co-treated with the compound] results in decreased expression of CYP19A1 mRNA (PMID 31884101)
- [monoethyl phthalate co-treated with mono-(2-ethylhexyl)phthalate co-treated with mono-isobutyl phthalate co-treated with monoisononylphthalate co-treated with the compound] results in increased expression of CYP1A1 mRNA (PMID 31884101)
- [monoethyl phthalate co-treated with mono-(2-ethylhexyl)phthalate co-treated with mono-isobutyl phthalate co-treated with monoisononylphthalate co-treated with the compound] results in decreased expression of CYP1B1 mRNA (PMID 31884101)
- [monoethyl phthalate co-treated with mono-(2-ethylhexyl)phthalate co-treated with monobutyl phthalate co-treated with monoisononylphthalate co-treated with mono-isobutyl phthalate co-treated with the compound] affects the expression of CYP26B1 mRNA (PMID 39752319)
- [monoethyl phthalate co-treated with mono-(2-ethylhexyl)phthalate co-treated with monobutyl phthalate co-treated with monoisononylphthalate co-treated with mono-isobutyl phthalate co-treated with the compound] affects the expression of DBF4 mRNA (PMID 39752319)
- [monoethyl phthalate co-treated with mono-(2-ethylhexyl)phthalate co-treated with monobutyl phthalate co-treated with monoisononylphthalate co-treated with mono-isobutyl phthalate co-treated with the compound] affects the expression of DBI mRNA (PMID 39752319)
- [monoethyl phthalate co-treated with mono-(2-ethylhexyl)phthalate co-treated with monobutyl phthalate co-treated with monoisononylphthalate co-treated with mono-isobutyl phthalate co-treated with the compound] affects the expression of DBP mRNA (PMID 39752319)
- [monoethyl phthalate co-treated with mono-(2-ethylhexyl)phthalate co-treated with monobutyl phthalate co-treated with monoisononylphthalate co-treated with mono-isobutyl phthalate co-treated with the compound] affects the expression of DCC mRNA (PMID 39752319)
- [monoethyl phthalate co-treated with mono-(2-ethylhexyl)phthalate co-treated with monobutyl phthalate co-treated with monoisononylphthalate co-treated with mono-isobutyl phthalate co-treated with the compound] affects the expression of DDAH1 mRNA (PMID 39752319)
- [monoethyl phthalate co-treated with mono-(2-ethylhexyl)phthalate co-treated with monobutyl phthalate co-treated with monoisononylphthalate co-treated with mono-isobutyl phthalate co-treated with the compound] affects the expression of DDX39A mRNA (PMID 39752319)
- [monoethyl phthalate co-treated with mono-(2-ethylhexyl)phthalate co-treated with monobutyl phthalate co-treated with monoisononylphthalate co-treated with mono-isobutyl phthalate co-treated with the compound] affects the expression of DLGAP5 mRNA (PMID 39752319)
- [monobutyl phthalate co-treated with the compound co-treated with mono-(2-ethylhexyl)phthalate co-treated with monoisononylphthalate] results in increased expression of DMRT1 mRNA (PMID 31015488)
- [monoethyl phthalate co-treated with mono-(2-ethylhexyl)phthalate co-treated with monobutyl phthalate co-treated with monoisononylphthalate co-treated with mono-isobutyl phthalate co-treated with the compound] affects the expression of DNAJB13 mRNA (PMID 39752319)
- [monoethyl phthalate co-treated with mono-(2-ethylhexyl)phthalate co-treated with monobutyl phthalate co-treated with monoisononylphthalate co-treated with mono-isobutyl phthalate co-treated with the compound] affects the expression of DOCK5 mRNA (PMID 39752319)
- [monoethyl phthalate co-treated with mono-(2-ethylhexyl)phthalate co-treated with monobutyl phthalate co-treated with monoisononylphthalate co-treated with mono-isobutyl phthalate co-treated with the compound] affects the expression of DQX1 mRNA (PMID 39752319)
- [monoethyl phthalate co-treated with mono-(2-ethylhexyl)phthalate co-treated with monobutyl phthalate co-treated with monoisononylphthalate co-treated with mono-isobutyl phthalate co-treated with the compound] affects the expression of DSTN mRNA (PMID 39752319)
- [monoethyl phthalate co-treated with mono-(2-ethylhexyl)phthalate co-treated with monobutyl phthalate co-treated with monoisononylphthalate co-treated with mono-isobutyl phthalate co-treated with the compound] affects the expression of EEF1B2 mRNA (PMID 39752319)
- [monoethyl phthalate co-treated with mono-(2-ethylhexyl)phthalate co-treated with monobutyl phthalate co-treated with monoisononylphthalate co-treated with mono-isobutyl phthalate co-treated with the compound] affects the expression of EGR3 mRNA (PMID 39752319)
- [monoethyl phthalate co-treated with mono-(2-ethylhexyl)phthalate co-treated with monobutyl phthalate co-treated with monoisononylphthalate co-treated with mono-isobutyl phthalate co-treated with the compound] affects the expression of ELOVL2 mRNA (PMID 39752319)
- [monoethyl phthalate co-treated with mono-(2-ethylhexyl)phthalate co-treated with monobutyl phthalate co-treated with monoisononylphthalate co-treated with mono-isobutyl phthalate co-treated with the compound] affects the expression of EPHX2 mRNA (PMID 39752319)
- [monoethyl phthalate co-treated with mono-(2-ethylhexyl)phthalate co-treated with mono-isobutyl phthalate co-treated with monoisononylphthalate co-treated with the compound] results in decreased expression of ESR1 mRNA (PMID 31884101)
- [monoethyl phthalate co-treated with mono-(2-ethylhexyl)phthalate co-treated with mono-isobutyl phthalate co-treated with monoisononylphthalate co-treated with the compound] results in decreased expression of ESR2 mRNA (PMID 31884101)
- [monoethyl phthalate co-treated with mono-(2-ethylhexyl)phthalate co-treated with monobutyl phthalate co-treated with monoisononylphthalate co-treated with mono-isobutyl phthalate co-treated with the compound] affects the expression of ETL4 mRNA (PMID 39752319)
- [monoethyl phthalate co-treated with mono-(2-ethylhexyl)phthalate co-treated with monobutyl phthalate co-treated with monoisononylphthalate co-treated with mono-isobutyl phthalate co-treated with the compound] affects the expression of FABP3 mRNA (PMID 39752319)
- T 0070907 inhibits the reaction [the compound results in increased expression of FABP4 mRNA] (PMID 35421560)
- [monoethyl phthalate co-treated with mono-(2-ethylhexyl)phthalate co-treated with monobutyl phthalate co-treated with monoisononylphthalate co-treated with mono-isobutyl phthalate co-treated with the compound] affects the expression of FETUB mRNA (PMID 39752319)
- [monoethyl phthalate co-treated with mono-(2-ethylhexyl)phthalate co-treated with monobutyl phthalate co-treated with monoisononylphthalate co-treated with mono-isobutyl phthalate co-treated with the compound] affects the expression of FILIP1L mRNA (PMID 39752319)
- [monoethyl phthalate co-treated with mono-(2-ethylhexyl)phthalate co-treated with monobutyl phthalate co-treated with monoisononylphthalate co-treated with mono-isobutyl phthalate co-treated with the compound] affects the expression of FKBP6 mRNA (PMID 39752319)
- [monoethyl phthalate co-treated with mono-(2-ethylhexyl)phthalate co-treated with monobutyl phthalate co-treated with monoisononylphthalate co-treated with mono-isobutyl phthalate co-treated with the compound] affects the expression of FMN1 mRNA (PMID 39752319)

Compound: mono-benzyl phthalate (MeSH C103325)
